Ascorbic Acid (part 3 of 4)
Mus musculus, Comparative Toxicogenomics Database, MeSH D001205

- [Ascorbic Acid co-treated with beta-glycerophosphoric acid] results in increased expression of and results in increased secretion of TNFSF11 protein (PMID 32156525)
- Ascorbic Acid inhibits the reaction [glycidamide results in increased expression of TRP53 mRNA] (PMID 32632975)
- [Diethylnitrosamine co-treated with kojic acid co-treated with Ascorbic Acid] results in increased expression of TRP53 mRNA (PMID 17917374)
- [Diethylnitrosamine co-treated with kojic acid co-treated with Ascorbic Acid] results in increased expression of UGT1A2 mRNA (PMID 17917374)
- [Diethylnitrosamine co-treated with kojic acid co-treated with Ascorbic Acid] results in increased expression of UNG mRNA (PMID 17917374)
- [Dexamethasone co-treated with Ascorbic Acid co-treated with beta-glycerophosphoric acid] affects the expression of WNT1 mRNA (PMID 28921615)
- [Dexamethasone co-treated with Ascorbic Acid co-treated with beta-glycerophosphoric acid] affects the expression of WNT1 protein (PMID 28921615)
- Diethylhexyl Phthalate affects the reaction [[Dexamethasone co-treated with Ascorbic Acid co-treated with beta-glycerophosphoric acid] affects the expression of WNT1 mRNA] (PMID 28921615)
- Diethylhexyl Phthalate affects the reaction [[Dexamethasone co-treated with Ascorbic Acid co-treated with beta-glycerophosphoric acid] affects the expression of WNT1 protein] (PMID 28921615)
- mono-(2-ethylhexyl)phthalate affects the reaction [[Dexamethasone co-treated with Ascorbic Acid co-treated with beta-glycerophosphoric acid] affects the expression of WNT1 mRNA] (PMID 28921615)
- mono-(2-ethylhexyl)phthalate affects the reaction [[Dexamethasone co-treated with Ascorbic Acid co-treated with beta-glycerophosphoric acid] affects the expression of WNT1 protein] (PMID 28921615)
- [Ascorbic Acid co-treated with beta-glycerophosphoric acid co-treated with Dexamethasone] results in increased expression of WNT11 mRNA (PMID 28189605)
- cadmium sulfate inhibits the reaction [[Ascorbic Acid co-treated with beta-glycerophosphoric acid co-treated with Dexamethasone] results in increased expression of WNT11 mRNA] (PMID 28189605)

Effects on cell and tissue processes:
- [Ascorbic Acid co-treated with beta-glycerophosphoric acid co-treated with Dexamethasone co-treated with INS1 protein co-treated with Firemaster 550] results in decreased alkaline phosphatase activity, in Bone Marrow Cells, Cells, Cultured (PMID 25062436)
- [Ascorbic Acid co-treated with beta-glycerophosphoric acid co-treated with Dexamethasone co-treated with INS1 protein co-treated with triphenyl phosphate] results in decreased alkaline phosphatase activity, in Bone Marrow Cells, Cells, Cultured (PMID 25062436)
- [Ascorbic Acid co-treated with beta-glycerophosphoric acid co-treated with Dexamethasone co-treated with INS protein] results in increased alkaline phosphatase activity, in Bone Marrow, Stromal Cells, Cells, Cultured (PMID 32473317)
- [beta-glycerophosphoric acid co-treated with Ascorbic Acid] results in increased alkaline phosphatase activity, in Osteoblasts, Cell Line, Transformed (PMID 38914176)
- [Dexamethasone co-treated with Ascorbic Acid co-treated with beta-glycerophosphoric acid] affects alkaline phosphatase activity, in Mesenchymal Stem Cells, Cells, Cultured (PMID 28921615)
- Diethylhexyl Phthalate affects the reaction [[Dexamethasone co-treated with Ascorbic Acid co-treated with beta-glycerophosphoric acid] affects alkaline phosphatase activity], in Mesenchymal Stem Cells, Cells, Cultured (PMID 28921615)
- [[EGF protein co-treated with Oncostatin M co-treated with Dexamethasone co-treated with Niacinamide co-treated with Ascorbic Acid] affects the reaction [[HGF protein co-treated with Dimethyl Sulfoxide co-treated with Butyric Acid] results in increased hepatocyte differentiation]] affects the reaction [Arsanilic Acid affects alkaline phosphatase activity], in Embryonic Stem Cells (PMID 23108452)
- [[EGF protein co-treated with Oncostatin M co-treated with Dexamethasone co-treated with Niacinamide co-treated with Ascorbic Acid] affects the reaction [[HGF protein co-treated with Dimethyl Sulfoxide co-treated with Butyric Acid] results in increased hepatocyte differentiation]] affects the reaction [Carbon Tetrachloride affects alkaline phosphatase activity], in Embryonic Stem Cells (PMID 23108452)
- [[EGF protein co-treated with Oncostatin M co-treated with Dexamethasone co-treated with Niacinamide co-treated with Ascorbic Acid] affects the reaction [[HGF protein co-treated with Dimethyl Sulfoxide co-treated with Butyric Acid] results in increased hepatocyte differentiation]] affects the reaction [Fluorouracil affects alkaline phosphatase activity], in Embryonic Stem Cells (PMID 23108452)
- mono-(2-ethylhexyl)phthalate affects the reaction [[Dexamethasone co-treated with Ascorbic Acid co-treated with beta-glycerophosphoric acid] affects alkaline phosphatase activity], in Mesenchymal Stem Cells, Cells, Cultured (PMID 28921615)
- Particulate Matter inhibits the reaction [[beta-glycerophosphoric acid co-treated with Ascorbic Acid] results in increased alkaline phosphatase activity], in Osteoblasts, Cell Line, Transformed (PMID 38914176)
- Pioglitazone inhibits the reaction [[Ascorbic Acid co-treated with beta-glycerophosphoric acid co-treated with Dexamethasone co-treated with INS protein] results in increased alkaline phosphatase activity], in Bone Marrow, Stromal Cells, Cells, Cultured (PMID 32473317)
- Rosiglitazone inhibits the reaction [[Ascorbic Acid co-treated with beta-glycerophosphoric acid co-treated with Dexamethasone co-treated with INS protein] results in increased alkaline phosphatase activity], in Bone Marrow, Stromal Cells, Cells, Cultured (PMID 32473317)
- T 0070907 affects the reaction [Diethylhexyl Phthalate affects the reaction [[Dexamethasone co-treated with Ascorbic Acid co-treated with beta-glycerophosphoric acid] affects alkaline phosphatase activity]], in Mesenchymal Stem Cells, Cells, Cultured (PMID 28921615)
- T 0070907 affects the reaction [mono-(2-ethylhexyl)phthalate affects the reaction [[Dexamethasone co-treated with Ascorbic Acid co-treated with beta-glycerophosphoric acid] affects alkaline phosphatase activity]], in Mesenchymal Stem Cells, Cells, Cultured (PMID 28921615)
- tributyltin inhibits the reaction [[Ascorbic Acid co-treated with beta-glycerophosphoric acid co-treated with Dexamethasone co-treated with INS protein] results in increased alkaline phosphatase activity], in Bone Marrow, Stromal Cells, Cells, Cultured (PMID 32473317)
- Ascorbic Acid inhibits the reaction [AGT protein modified form results in increased apoptotic process], in Cell Line, Transformed, Mesangial Cells (PMID 12606818)
- Ascorbic Acid inhibits the reaction [Dexamethasone results in increased apoptotic process], in Leydig Cells (PMID 30526067)
- Ascorbic Acid inhibits the reaction [glycidamide results in increased apoptotic process], in Sertoli Cells, Cell Line (PMID 32632975)
- Ascorbic Acid inhibits the reaction [Hemin results in increased apoptotic process], in Cell Line, Cerebral Cortex, Microvessels (PMID 20737478)
- Ascorbic Acid inhibits the reaction [Morphine results in increased apoptotic process], in Mesangial Cells (PMID 14871405)
- Ascorbic Acid inhibits the reaction [Cadmium Chloride results in decreased ATP biosynthetic process], in Spermatozoa, Mitochondria (PMID 29158198)
- [Ascorbic Acid co-treated with beta-glycerophosphoric acid co-treated with Dexamethasone co-treated with INS1 protein co-treated with Firemaster 550] results in decreased bone mineralization, in Bone Marrow Cells, Cells, Cultured (PMID 25062436)
- [Ascorbic Acid co-treated with beta-glycerophosphoric acid] results in increased bone mineralization, in Bone and Bones, Cell Line (PMID 30731080)
- [Ascorbic Acid co-treated with beta-glycerophosphoric acid] results in increased bone mineralization, in Osteoblasts, Cell Line (PMID 12496288)
- icaritin inhibits the reaction [[lead nitrate results in increased abundance of Lead] inhibits the reaction [[Ascorbic Acid co-treated with beta-glycerophosphoric acid] results in increased bone mineralization]], in Bone and Bones, Cell Line (PMID 30731080)
- IGF1 protein promotes the reaction [[Ascorbic Acid co-treated with beta-glycerophosphoric acid] results in increased bone mineralization], in Osteoblasts, Cell Line (PMID 12496288)
- ipriflavone promotes the reaction [[Ascorbic Acid co-treated with beta-glycerophosphoric acid] results in increased bone mineralization], in Osteoblasts, Cell Line (PMID 12496288)
- [lead nitrate results in increased abundance of Lead] inhibits the reaction [[Ascorbic Acid co-treated with beta-glycerophosphoric acid] results in increased bone mineralization], in Bone and Bones, Cell Line (PMID 30731080)
- Ascorbic Acid inhibits the reaction [[Vincristine results in increased positive regulation of protein serine/threonine kinase activity] which results in increased calmodulin-dependent protein kinase activity], in Spinal Cord (PMID 34286406)
- Ascorbic Acid inhibits the reaction [[Vincristine results in increased positive regulation of protein serine/threonine kinase activity] which results in increased calmodulin-dependent protein kinase activity], in Astrocytes, Cells, Cultured (PMID 34286406)
- Ascorbic Acid analog results in increased cell death, in Breast, Cell Line, Tumor (PMID 20433922)
- Ascorbic Acid inhibits the reaction [Gentamicins results in increased cell death], in Organ of Corti, Cell Line (PMID 12566691)
- Ascorbic Acid inhibits the reaction [Nelfinavir results in increased cell death], in 3T3 Cells (PMID 15577407)
- CAT protein inhibits the reaction [Ascorbic Acid analog results in increased cell death], in Breast, Cell Line, Tumor (PMID 20433922)
- Deferoxamine inhibits the reaction [Ascorbic Acid analog results in increased cell death], in Breast, Cell Line, Tumor (PMID 20433922)
- SOD1 protein inhibits the reaction [Ascorbic Acid analog results in increased cell death], in Breast, Cell Line, Tumor (PMID 20433922)
- tris(2-carboxyethyl)phosphine inhibits the reaction [Ascorbic Acid analog results in increased cell death], in Breast, Cell Line, Tumor (PMID 20433922)
- Ascorbic Acid inhibits the reaction [glycidamide results in decreased cellular metabolic process], in Sertoli Cells, Cell Line (PMID 32632975)
- Ascorbic Acid results in increased cellular oxidant detoxification, in NIH 3T3 Cells (PMID 30512238)
- Ascorbic Acid inhibits the reaction [glycidamide results in increased cellular response to DNA damage stimulus], in Sertoli Cells, Cell Line (PMID 32632975)
- Ascorbic Acid inhibits the reaction [phenylhydrazine results in increased cellular response to DNA damage stimulus], in Testis, Spermatozoa (PMID 30140404)
- [Ascorbic Acid co-treated with Dexamethasone co-treated with TGFB3 protein] results in increased chondroblast differentiation, in Mesenchymal Stem Cells, Cells, Cultured (PMID 26492236)
- Ascorbic Acid inhibits the reaction [Corticosterone results in increased dendritic spine development], in Dentate Gyrus (PMID 33872575)
- Ascorbic Acid results in increased dendritic spine development, in Dentate Gyrus (PMID 33872575)
- [Ascorbic Acid co-treated with beta-glycerophosphoric acid co-treated with Dexamethasone co-treated with INS1 protein co-treated with Firemaster 550] results in increased fat cell differentiation, in Bone Marrow Cells, Cells, Cultured (PMID 25062436)
- [Ascorbic Acid co-treated with beta-glycerophosphoric acid co-treated with Dexamethasone co-treated with INS1 protein co-treated with triphenyl phosphate] results in increased fat cell differentiation, in Bone Marrow Cells, Cells, Cultured (PMID 25062436)
- [Ascorbic Acid co-treated with beta-glycerophosphoric acid co-treated with Dexamethasone co-treated with INS protein] results in increased fat cell differentiation, in Bone Marrow, Stromal Cells, Cells, Cultured (PMID 32473317)
- d,d-T80-prallethrin promotes the reaction [[Ascorbic Acid co-treated with beta-glycerophosphoric acid co-treated with Dexamethasone co-treated with INS protein] results in increased fat cell differentiation], in Bone Marrow, Stromal Cells, Cells, Cultured (PMID 32473317)
- enilconazole inhibits the reaction [[Ascorbic Acid co-treated with beta-glycerophosphoric acid co-treated with Dexamethasone co-treated with INS protein] results in increased fat cell differentiation], in Bone Marrow, Stromal Cells, Cells, Cultured (PMID 32473317)
- Fenthion promotes the reaction [[Ascorbic Acid co-treated with beta-glycerophosphoric acid co-treated with Dexamethasone co-treated with INS protein] results in increased fat cell differentiation], in Bone Marrow, Stromal Cells, Cells, Cultured (PMID 32473317)
- Pioglitazone promotes the reaction [[Ascorbic Acid co-treated with beta-glycerophosphoric acid co-treated with Dexamethasone co-treated with INS protein] results in increased fat cell differentiation], in Bone Marrow, Stromal Cells, Cells, Cultured (PMID 32473317)
- pyrimethanil promotes the reaction [[Ascorbic Acid co-treated with beta-glycerophosphoric acid co-treated with Dexamethasone co-treated with INS protein] results in increased fat cell differentiation], in Bone Marrow, Stromal Cells, Cells, Cultured (PMID 32473317)
- quinoxyfen promotes the reaction [[Ascorbic Acid co-treated with beta-glycerophosphoric acid co-treated with Dexamethasone co-treated with INS protein] results in increased fat cell differentiation], in Bone Marrow, Stromal Cells, Cells, Cultured (PMID 32473317)
- Rosiglitazone promotes the reaction [[Ascorbic Acid co-treated with beta-glycerophosphoric acid co-treated with Dexamethasone co-treated with INS protein] results in increased fat cell differentiation], in Bone Marrow, Stromal Cells, Cells, Cultured (PMID 32473317)
- tetrabromobisphenol A promotes the reaction [[Ascorbic Acid co-treated with beta-glycerophosphoric acid co-treated with Dexamethasone co-treated with INS protein] results in increased fat cell differentiation], in Bone Marrow, Stromal Cells, Cells, Cultured (PMID 32473317)
- Tretinoin inhibits the reaction [[Ascorbic Acid co-treated with beta-glycerophosphoric acid co-treated with Dexamethasone co-treated with INS protein] results in increased fat cell differentiation], in Bone Marrow, Stromal Cells, Cells, Cultured (PMID 32473317)
- tributyltin promotes the reaction [[Ascorbic Acid co-treated with beta-glycerophosphoric acid co-treated with Dexamethasone co-treated with INS protein] results in increased fat cell differentiation], in Bone Marrow, Stromal Cells, Cells, Cultured (PMID 32473317)
- triphenyl phosphate promotes the reaction [[Ascorbic Acid co-treated with beta-glycerophosphoric acid co-treated with Dexamethasone co-treated with INS protein] results in increased fat cell differentiation], in Bone Marrow, Stromal Cells, Cells, Cultured (PMID 32473317)
- triphenyltin hydroxide promotes the reaction [[Ascorbic Acid co-treated with beta-glycerophosphoric acid co-treated with Dexamethasone co-treated with INS protein] results in increased fat cell differentiation], in Bone Marrow, Stromal Cells, Cells, Cultured (PMID 32473317)
- Ascorbic Acid inhibits the reaction [Cadmium Chloride results in decreased glutathione biosynthetic process], in Brain (PMID 18548748)
- Ascorbic Acid results in increased glutathione biosynthetic process, in Hippocampus (PMID 29572072)
- Ascorbic Acid inhibits the reaction [Cadmium Chloride results in increased glutathione peroxidase activity], in Brain (PMID 18548748)
- Ascorbic Acid inhibits the reaction [glycidamide results in decreased glutathione peroxidase activity], in Sertoli Cells, Cell Line (PMID 32632975)
- Ascorbic Acid results in increased glutathione peroxidase activity, in Hippocampus (PMID 29572072)
- Ascorbic Acid inhibits the reaction [Cadmium Chloride results in increased glutathione transferase activity], in Brain (PMID 18548748)
- Carbon Tetrachloride inhibits the reaction [[[EGF protein co-treated with Oncostatin M co-treated with Dexamethasone co-treated with Niacinamide co-treated with Ascorbic Acid] affects the reaction [[HGF protein co-treated with Dimethyl Sulfoxide co-treated with Butyric Acid] results in increased hepatocyte differentiation]] which results in increased expression of GATA4 protein], in Embryonic Stem Cells (PMID 23108452)
- Carbon Tetrachloride inhibits the reaction [[[EGF protein co-treated with Oncostatin M co-treated with Dexamethasone co-treated with Niacinamide co-treated with Ascorbic Acid] affects the reaction [[HGF protein co-treated with Dimethyl Sulfoxide co-treated with Butyric Acid] results in increased hepatocyte differentiation]] which results in increased expression of KRT18 protein], in Embryonic Stem Cells (PMID 23108452)
- [EGF protein co-treated with Oncostatin M co-treated with Dexamethasone co-treated with Niacinamide co-treated with Ascorbic Acid] affects the reaction [[HGF protein co-treated with Dimethyl Sulfoxide co-treated with Butyric Acid] results in increased hepatocyte differentiation], in Embryonic Stem Cells (PMID 23108452)
- [[EGF protein co-treated with Oncostatin M co-treated with Dexamethasone co-treated with Niacinamide co-treated with Ascorbic Acid] affects the reaction [[HGF protein co-treated with Dimethyl Sulfoxide co-treated with Butyric Acid] results in increased hepatocyte differentiation]] affects the reaction [Arsanilic Acid affects lactate dehydrogenase activity], in Embryonic Stem Cells (PMID 23108452)
- [[EGF protein co-treated with Oncostatin M co-treated with Dexamethasone co-treated with Niacinamide co-treated with Ascorbic Acid] affects the reaction [[HGF protein co-treated with Dimethyl Sulfoxide co-treated with Butyric Acid] results in increased hepatocyte differentiation]] affects the reaction [Arsanilic Acid affects L-aspartate:2-oxoglutarate aminotransferase activity], in Embryonic Stem Cells (PMID 23108452)
- [[EGF protein co-treated with Oncostatin M co-treated with Dexamethasone co-treated with Niacinamide co-treated with Ascorbic Acid] affects the reaction [[HGF protein co-treated with Dimethyl Sulfoxide co-treated with Butyric Acid] results in increased hepatocyte differentiation]] affects the reaction [Carbon Tetrachloride affects lactate dehydrogenase activity], in Embryonic Stem Cells (PMID 23108452)
- [[EGF protein co-treated with Oncostatin M co-treated with Dexamethasone co-treated with Niacinamide co-treated with Ascorbic Acid] affects the reaction [[HGF protein co-treated with Dimethyl Sulfoxide co-treated with Butyric Acid] results in increased hepatocyte differentiation]] affects the reaction [Carbon Tetrachloride affects L-aspartate:2-oxoglutarate aminotransferase activity], in Embryonic Stem Cells (PMID 23108452)
- [[EGF protein co-treated with Oncostatin M co-treated with Dexamethasone co-treated with Niacinamide co-treated with Ascorbic Acid] affects the reaction [[HGF protein co-treated with Dimethyl Sulfoxide co-treated with Butyric Acid] results in increased hepatocyte differentiation]] affects the reaction [Fluorouracil affects L-aspartate:2-oxoglutarate aminotransferase activity], in Embryonic Stem Cells (PMID 23108452)
- [[EGF protein co-treated with Oncostatin M co-treated with Dexamethasone co-treated with Niacinamide co-treated with Ascorbic Acid] affects the reaction [[HGF protein co-treated with Dimethyl Sulfoxide co-treated with Butyric Acid] results in increased hepatocyte differentiation]] which results in increased expression of GATA4 protein, in Embryonic Stem Cells (PMID 23108452)
- [[EGF protein co-treated with Oncostatin M co-treated with Dexamethasone co-treated with Niacinamide co-treated with Ascorbic Acid] affects the reaction [[HGF protein co-treated with Dimethyl Sulfoxide co-treated with Butyric Acid] results in increased hepatocyte differentiation]] which results in increased expression of KRT18 protein, in Embryonic Stem Cells (PMID 23108452)
- [[EGF protein co-treated with Oncostatin M co-treated with Dexamethasone co-treated with Niacinamide co-treated with Ascorbic Acid] affects the reaction [[HGF protein co-treated with Dimethyl Sulfoxide co-treated with Butyric Acid] results in increased hepatocyte differentiation]] which results in increased secretion of ALB protein, in Embryonic Stem Cells (PMID 23108452)
- Fluorouracil inhibits the reaction [[[EGF protein co-treated with Oncostatin M co-treated with Dexamethasone co-treated with Niacinamide co-treated with Ascorbic Acid] affects the reaction [[HGF protein co-treated with Dimethyl Sulfoxide co-treated with Butyric Acid] results in increased hepatocyte differentiation]] which results in increased expression of GATA4 protein], in Embryonic Stem Cells (PMID 23108452)
- Fluorouracil inhibits the reaction [[[EGF protein co-treated with Oncostatin M co-treated with Dexamethasone co-treated with Niacinamide co-treated with Ascorbic Acid] affects the reaction [[HGF protein co-treated with Dimethyl Sulfoxide co-treated with Butyric Acid] results in increased hepatocyte differentiation]] which results in increased expression of KRT18 protein], in Embryonic Stem Cells (PMID 23108452)
- Ascorbic Acid inhibits the reaction [[glycidamide affects hydrogen peroxide metabolic process] which results in increased abundance of Hydrogen Peroxide], in Sertoli Cells, Cell Line (PMID 32632975)
- Ascorbic Acid inhibits the reaction [[Diquat affects lactate metabolic process] which results in increased abundance of Lactic Acid], in Serum (PMID 33475796)
- 5,7-dimethoxycoumarin inhibits the reaction [[Vincristine affects L-ascorbic acid metabolic process] which results in decreased abundance of Ascorbic Acid], in Frontal Lobe (PMID 37920212)
- 7-fluoro-1,3-diphenylisoquinoline-1-amine inhibits the reaction [[Scopolamine results in increased L-ascorbic acid metabolic process] which results in decreased abundance of Ascorbic Acid], in Prefrontal Cortex (PMID 32001261)
- [[9,10-Dimethyl-1,2-benzanthracene co-treated with Tetradecanoylphorbol Acetate] affects L-ascorbic acid metabolic process] which results in decreased abundance of Ascorbic Acid, in Skin (PMID 32662567)
- beta-elemene inhibits the reaction [[[9,10-Dimethyl-1,2-benzanthracene co-treated with Tetradecanoylphorbol Acetate] affects L-ascorbic acid metabolic process] which results in decreased abundance of Ascorbic Acid], in Skin (PMID 32662567)
- [[Cadmium Chloride results in increased abundance of Cadmium] which affects L-ascorbic acid metabolic process] which results in decreased abundance of Ascorbic Acid, in Testis (PMID 34791780)
- caffeic acid phenethyl ester inhibits the reaction [[[Cadmium Chloride results in increased abundance of Cadmium] which affects L-ascorbic acid metabolic process] which results in decreased abundance of Ascorbic Acid], in Testis (PMID 34791780)
- [dicholesteroyl diselenide affects L-ascorbic acid metabolic process] which results in increased abundance of Ascorbic Acid, in Liver (PMID 20583318)
- [diphenyldiselenide affects L-ascorbic acid metabolic process] which results in increased abundance of Ascorbic Acid, in Liver (PMID 20583318)
- [ferric oxide affects L-ascorbic acid metabolic process] which results in decreased abundance of Ascorbic Acid, in Seminal Vesicles (PMID 28077287)
- [ferric oxide affects L-ascorbic acid metabolic process] which results in decreased abundance of Ascorbic Acid, in Prostate (PMID 28077287)
- [Maneb affects L-ascorbic acid metabolic process] which results in decreased abundance of Ascorbic Acid, in Liver (PMID 26210702)
- [Scopolamine results in increased L-ascorbic acid metabolic process] which results in decreased abundance of Ascorbic Acid, in Prefrontal Cortex (PMID 32001261)
- [sodium arsenite affects L-ascorbic acid metabolic process] which results in increased abundance of Ascorbic Acid, in Serum (PMID 25367288)
- [Vincristine affects L-ascorbic acid metabolic process] which results in decreased abundance of Ascorbic Acid, in Frontal Lobe (PMID 37920212)
- Ascorbic Acid inhibits the reaction [Dexamethasone results in decreased Leydig cell differentiation], in Testis, Leydig Cells (PMID 30526067)
- [6-hydroxy-2,5,7,8-tetramethylchroman-2-carboxylic acid co-treated with Ascorbic Acid] inhibits the reaction [Griseofulvin results in increased lipid catabolic process], in Liver (PMID 24523661)
- Ascorbic Acid inhibits the reaction [Cadmium Chloride results in increased lipid catabolic process], in Brain (PMID 18548748)
- Ascorbic Acid inhibits the reaction [[Dexamethasone affects lipid catabolic process] which results in increased abundance of Malondialdehyde], in Serum (PMID 30526067)
- Ascorbic Acid inhibits the reaction [[Diquat affects lipid catabolic process] which results in increased abundance of Malondialdehyde], in Serum (PMID 33475796)
- Ascorbic Acid inhibits the reaction [[Diquat affects lipid catabolic process] which results in increased abundance of Malondialdehyde], in Jejunum (PMID 33475796)
- Ascorbic Acid inhibits the reaction [fipronil results in increased lipid catabolic process], in Liver (PMID 25721553)
- Ascorbic Acid inhibits the reaction [[glycidamide affects lipid catabolic process] which results in increased abundance of Malondialdehyde], in Sertoli Cells, Cell Line (PMID 32632975)
- Ascorbic Acid inhibits the reaction [Griseofulvin results in increased lipid catabolic process], in Liver (PMID 24523661)
- Ascorbic Acid inhibits the reaction [phenylhydrazine results in increased lipid catabolic process], in Testis (PMID 30140404)
- Ascorbic Acid inhibits the reaction [Streptozocin results in increased lipid catabolic process], in Cerebral Cortex (PMID 28259689)
- Ascorbic Acid inhibits the reaction [Streptozocin results in increased lipid catabolic process], in Hippocampus (PMID 28259689)
- Ascorbic Acid results in decreased lipid catabolic process, in Hippocampus (PMID 29572072)
- Ascorbic Acid results in decreased lipid oxidation, in Liver (PMID 32805337)
- [Ascorbic Acid results in decreased lipid oxidation] which results in decreased abundance of Thiobarbituric Acid Reactive Substances, in Liver (PMID 32805337)
- Ascorbic Acid results in increased lipid oxidation, in Liver (PMID 25305479)
